CELSR2
Organism: Homo sapiens
Protein name: Cadherin EGF LAG seven-pass G-type receptor 2

Ligands in cell-cell communication lists:
- TNF (Tumor necrosis factor): listed by CellPhoneDB (via LIANA), CellTalkDB, LIANA consensus, NicheNet v1; predicted; PMID 32103204
- CELSR2 (Cadherin EGF LAG seven-pass G-type receptor 2): listed by ConnectomeDB2025, ICELLNET v2; inferred from the human pair; PMID 17618280, 28968187